Organism: Prochlorococcus marinus (strain SARG / CCMP1375 / SS120)

Sub-pathway: L-homocysteine from S-adenosyl-L-homocysteine
Step 1 of 1: Adenosylhomocysteinase, gene ahcY (Pro_1786), UniProt Q7V9P3, EC 3.13.2.1
  S-adenosyl-L-homocysteine + H2O = L-homocysteine + adenosine [RHEA:21708]
  Cofactors: NAD(+)
  Location: Cytoplasm
  Evidence for the pathway: by sequence model

Pathway: L-homocysteine biosynthesis (amino-acid biosynthesis) in Prochlorococcus marinus (strain SARG / CCMP1375 / SS120).
